UBE2J2
Organism: Homo sapiens
Identifier: Q8N2K1
Protein name: Ubiquitin-conjugating enzyme E2 J2

Regulation collected from pathway and interaction resources:
- UBA1 (Ubiquitin-like modifier-activating enzyme 1) acts on UBE2J2 [HINT, SPIKE; PMID 27425610, 36563856]
- RPS27A+UBA1 complex activates UBE2J2 [SIGNOR; PMID 34199813]
- RPS27A+UBA6 complex activates UBE2J2 [SIGNOR; PMID 34199813]
- UBA1+UBA52 complex activates UBE2J2 [SIGNOR; PMID 34199813]
- UBA1+UBB complex activates UBE2J2 [SIGNOR; PMID 34199813]
- UBA1+UBC complex activates UBE2J2 [SIGNOR; PMID 34199813]
- UBA52+UBA6 complex activates UBE2J2 [SIGNOR; PMID 34199813]
- UBA6+UBB complex activates UBE2J2 [SIGNOR; PMID 34199813]
- UBA6+UBC complex activates UBE2J2 [SIGNOR; PMID 34199813]
- AR (Androgen receptor) regulates transcription of UBE2J2 [HTRIdb; PMID 20610535]
- ESR2 (Estrogen receptor beta) regulates transcription of UBE2J2 [PAZAR; PMID 21235772]
- SMARCA4 (SWI/SNF-related matrix-associated actin-dependent regulator of chromatin subfamily A member 4) regulates transcription of UBE2J2 [PAZAR; PMID 19505939]

Intercellular roles and location: intracellular, transmembrane